Organism: Homo sapiens

Receptors in cell-cell communication lists:
1. ACKR3 (Atypical chemokine receptor 3): listed by MetaLinksDB; metabolite binding; score 322
2. ACVR2A (Activin receptor type-2A): listed by MetaLinksDB; metabolite binding; score 795
3. ACVR2B (Activin receptor type-2B): listed by MetaLinksDB; metabolite binding; score 741
4. ADORA1 (Adenosine receptor A1): listed by MetaLinksDB; metabolite binding; score 322
5. ADORA2A (Adenosine receptor A2a): listed by MetaLinksDB; metabolite binding; score 322
6. ADORA2B (Adenosine receptor A2b): listed by MetaLinksDB; metabolite binding; score 322
7. ADRA1A (Alpha-1A adrenergic receptor): listed by MetaLinksDB; metabolite binding; score 322
8. ADRA1B (Alpha-1B adrenergic receptor): listed by MetaLinksDB; metabolite binding; score 322
9. ADRA1D (Alpha-1D adrenergic receptor): listed by MetaLinksDB; metabolite binding; score 322
10. ADRA2A (Alpha-2A adrenergic receptor): listed by MetaLinksDB; metabolite binding; score 322
11. ADRA2C (Alpha-2C adrenergic receptor): listed by MetaLinksDB; metabolite binding; score 322
12. ADRB1 (Beta-1 adrenergic receptor): listed by MetaLinksDB; metabolite binding; score 322
13. ADRB2 (Beta-2 adrenergic receptor): listed by MetaLinksDB; metabolite binding; score 322
14. ADRB3 (Beta-3 adrenergic receptor): listed by MetaLinksDB; metabolite binding; score 322
15. AGTR1 (Type-1 angiotensin II receptor): listed by MetaLinksDB; metabolite binding; score 322
16. AGTR2 (Type-2 angiotensin II receptor): listed by MetaLinksDB; metabolite binding; score 322
17. AMHR2 (Anti-Muellerian hormone type-2 receptor): listed by MetaLinksDB; metabolite binding; score 640
18. APLNR (Apelin receptor): listed by MetaLinksDB; metabolite binding; score 322
19. AVPR1A (Vasopressin V1a receptor): listed by MetaLinksDB; metabolite binding; score 322
20. AVPR1B (Vasopressin V1b receptor): listed by MetaLinksDB; metabolite binding; score 322
21. AVPR2 (Vasopressin V2 receptor): listed by MetaLinksDB; metabolite binding; score 322
22. BDKRB1 (B1 bradykinin receptor): listed by MetaLinksDB; metabolite binding; score 322
23. BMPR2 (Bone morphogenetic protein receptor type-2): listed by MetaLinksDB; metabolite binding; score 640
24. BRS3 (Bombesin receptor subtype-3): listed by MetaLinksDB; metabolite binding; score 322
25. CCKAR (Cholecystokinin receptor type A): listed by MetaLinksDB; metabolite binding; score 322
26. CCKBR (Gastrin/cholecystokinin type B receptor): listed by MetaLinksDB; metabolite binding; score 322
27. CCR1 (C-C chemokine receptor type 1): listed by MetaLinksDB; metabolite binding; score 322
28. CCR3 (C-C chemokine receptor type 3): listed by MetaLinksDB; metabolite binding; score 322
29. CCR4 (C-C chemokine receptor type 4): listed by MetaLinksDB; metabolite binding; score 322
30. CCR5 (C-C chemokine receptor type 5): listed by MetaLinksDB; metabolite binding; score 322
31. CCR9 (C-C chemokine receptor type 9): listed by MetaLinksDB; metabolite binding; score 322
32. CNR1 (Cannabinoid receptor 1): listed by MetaLinksDB; metabolite binding; score 322
33. CNR2 (Cannabinoid receptor 2): listed by MetaLinksDB; metabolite binding; score 322
34. CSF1R (Macrophage colony-stimulating factor 1 receptor): listed by MetaLinksDB; metabolite binding; score 439
35. CXCR4 (C-X-C chemokine receptor type 4): listed by MetaLinksDB; metabolite binding; score 322
36. CXCR6 (C-X-C chemokine receptor type 6): listed by MetaLinksDB; metabolite binding; score 322
37. DRD2 (Dopamine receptor D2): listed by MetaLinksDB; metabolite binding; score 322
38. DRD3 (Dopamine receptor D3): listed by MetaLinksDB; metabolite binding; score 322
39. DRD4 (Dopamine receptor D4): listed by MetaLinksDB; metabolite binding; score 322
40. DRD5 (Dopamine receptor D5): listed by MetaLinksDB; metabolite binding; score 322
41. EDNRA (Endothelin-1 receptor): listed by MetaLinksDB; metabolite binding; score 322
42. EDNRB (Endothelin receptor type B): listed by MetaLinksDB; metabolite binding; score 322
43. EGFR (Epidermal growth factor receptor): listed by MetaLinksDB; metabolite binding; score 860
44. EPHA2 (Ephrin type-A receptor 2): listed by MetaLinksDB; metabolite binding; score 828
45. ERBB2 (Receptor tyrosine-protein kinase erbB-2): listed by MetaLinksDB; metabolite binding; score 321
46. ERBB3 (Receptor tyrosine-protein kinase erbB-3): listed by MetaLinksDB; metabolite binding; score 321
47. ERBB4 (Receptor tyrosine-protein kinase erbB-4): listed by MetaLinksDB; metabolite binding; score 321
48. FCER1A (High affinity immunoglobulin epsilon receptor subunit alpha): listed by MetaLinksDB; metabolite binding; score 958; metabolite inhibition
49. FCER2 (Low affinity immunoglobulin epsilon Fc receptor): listed by MetaLinksDB; metabolite binding; score 800
50. FFAR4 (Free fatty acid receptor 4): listed by MetaLinksDB; metabolite binding; score 322
51. FGFR2 (Fibroblast growth factor receptor 2): listed by MetaLinksDB; metabolite binding; score 439
52. FGFR3 (Fibroblast growth factor receptor 3): listed by MetaLinksDB; metabolite binding; score 439
53. FGFR4 (Fibroblast growth factor receptor 4): listed by MetaLinksDB; metabolite binding; score 439
54. FLT1 (Vascular endothelial growth factor receptor 1): listed by MetaLinksDB; metabolite binding; score 439
55. FLT3 (Receptor-type tyrosine-protein kinase FLT3): listed by MetaLinksDB; metabolite binding; score 439
56. FLT4 (Vascular endothelial growth factor receptor 3): listed by MetaLinksDB; metabolite binding; score 439
57. FZD1 (Frizzled-1): listed by MetaLinksDB; metabolite binding; score 608
58. FZD10 (Frizzled-10): listed by MetaLinksDB; metabolite binding; score 608
59. FZD2 (Frizzled-2): listed by MetaLinksDB; metabolite binding; score 608
60. FZD3 (Frizzled-3): listed by MetaLinksDB; metabolite binding; score 608
61. FZD4 (Frizzled-4): listed by MetaLinksDB; metabolite binding; score 608
62. FZD5 (Frizzled-5): listed by MetaLinksDB; metabolite binding; score 742
63. FZD6 (Frizzled-6): listed by MetaLinksDB; metabolite binding; score 608
64. FZD7 (Frizzled-7): listed by MetaLinksDB; metabolite binding; score 608
65. FZD8 (Frizzled-8): listed by MetaLinksDB; metabolite binding; score 742
66. FZD9 (Frizzled-9): listed by MetaLinksDB; metabolite binding; score 608
67. GABBR1 (Gamma-aminobutyric acid type B receptor subunit 1): listed by MetaLinksDB; metabolite binding; score 800
68. GABBR2 (Gamma-aminobutyric acid type B receptor subunit 2): listed by MetaLinksDB; metabolite binding; score 800
69. GALR1 (Galanin receptor type 1): listed by MetaLinksDB; metabolite binding; score 322
70. GALR2 (Galanin receptor type 2): listed by MetaLinksDB; metabolite binding; score 322
71. GALR3 (Galanin receptor type 3): listed by MetaLinksDB; metabolite binding; score 322
72. GFRA3 (GDNF family receptor alpha-3): listed by MetaLinksDB; metabolite binding; score 800
73. GHSR (Growth hormone secretagogue receptor type 1): listed by MetaLinksDB; metabolite binding; score 322
74. GNRHR (Gonadotropin-releasing hormone receptor): listed by MetaLinksDB; metabolite binding; score 322
75. GPR119 (Glucose-dependent insulinotropic receptor): listed by MetaLinksDB; metabolite binding; score 322
76. GPR12 (G protein-coupled receptor 12): listed by MetaLinksDB; metabolite binding; score 322
77. GPR135 (G protein-coupled receptor 135): listed by MetaLinksDB; metabolite binding; score 322
78. GPR139 (Probable G protein-coupled receptor 139): listed by MetaLinksDB; metabolite binding; score 322
79. GPR142 (G protein-coupled receptor 142): listed by MetaLinksDB; metabolite binding; score 322
80. GPR148 (Probable G protein-coupled receptor 148): listed by MetaLinksDB; metabolite binding; score 322
81. GPR150 (Probable G protein-coupled receptor 150): listed by MetaLinksDB; metabolite binding; score 322
82. GPR151 (G protein-coupled receptor 151): listed by MetaLinksDB; metabolite binding; score 322
83. GPR173 (Probable G protein-coupled receptor 173): listed by MetaLinksDB; metabolite binding; score 322
84. GPR176 (G protein-coupled receptor 176): listed by MetaLinksDB; metabolite binding; score 322
85. GPR19 (Probable G protein-coupled receptor 19): listed by MetaLinksDB; metabolite binding; score 322
86. GPR22 (G protein-coupled receptor 22): listed by MetaLinksDB; metabolite binding; score 322
87. GPR26 (G protein-coupled receptor 26): listed by MetaLinksDB; metabolite binding; score 322
88. GPR27 (Probable G protein-coupled receptor 27): listed by MetaLinksDB; metabolite binding; score 322
89. GPR3 (G protein-coupled receptor 3): listed by MetaLinksDB; metabolite binding; score 322
90. GPR37 (Prosaposin receptor GPR37): listed by MetaLinksDB; metabolite binding; score 322
91. GPR37L1 (G protein-coupled receptor 37-like 1): listed by MetaLinksDB; metabolite binding; score 322
92. GPR39 (G protein-coupled receptor 39): listed by MetaLinksDB; metabolite binding; score 322
93. GPR45 (Probable G protein-coupled receptor 45): listed by MetaLinksDB; metabolite binding; score 322
94. GPR52 (G protein-coupled receptor 52): listed by MetaLinksDB; metabolite binding; score 322
95. GPR6 (G protein-coupled receptor 6): listed by MetaLinksDB; metabolite binding; score 322
96. GPR61 (G protein-coupled receptor 61): listed by MetaLinksDB; metabolite binding; score 322
97. GPR62 (G protein-coupled receptor 62): listed by MetaLinksDB; metabolite binding; score 322
98. GPR63 (Probable G protein-coupled receptor 63): listed by MetaLinksDB; metabolite binding; score 322
99. GPR65 (G protein-coupled receptor 65): listed by MetaLinksDB; metabolite binding; score 322
100. GPR78 (G protein-coupled receptor 78): listed by MetaLinksDB; metabolite binding; score 322
101. GPR83 (G protein-coupled receptor 83): listed by MetaLinksDB; metabolite binding; score 322
102. GPR84 (G protein-coupled receptor 84): listed by MetaLinksDB; metabolite binding; score 322
103. GPR85 (Probable G protein-coupled receptor 85): listed by MetaLinksDB; metabolite binding; score 322
104. GPR88 (G protein-coupled receptor 88): listed by MetaLinksDB; metabolite binding; score 322
105. GRPR (Gastrin-releasing peptide receptor): listed by MetaLinksDB; metabolite binding; score 322
106. HCRTR1 (Orexin/Hypocretin receptor type 1): listed by MetaLinksDB; metabolite binding; score 322
107. HCRTR2 (Orexin receptor type 2): listed by MetaLinksDB; metabolite binding; score 322
108. HRH2 (Histamine H2 receptor): listed by MetaLinksDB; metabolite binding; score 322
109. HRH3 (Histamine H3 receptor): listed by MetaLinksDB; metabolite binding; score 322
110. HRH4 (Histamine H4 receptor): listed by MetaLinksDB; metabolite binding; score 322
111. HTR1A (5-hydroxytryptamine receptor 1A): listed by MetaLinksDB; metabolite binding; score 322
112. HTR1B (5-hydroxytryptamine receptor 1B): listed by MetaLinksDB; metabolite binding; score 322
113. HTR1E (5-hydroxytryptamine receptor 1E): listed by MetaLinksDB; metabolite binding; score 322
114. HTR1F (5-hydroxytryptamine receptor 1F): listed by MetaLinksDB; metabolite binding; score 322
115. HTR2B (5-hydroxytryptamine receptor 2B): listed by MetaLinksDB; metabolite binding; score 322
116. HTR2C (5-hydroxytryptamine receptor 2C): listed by MetaLinksDB; metabolite binding; score 322
117. HTR4 (5-hydroxytryptamine receptor 4): listed by MetaLinksDB; metabolite binding; score 322
118. HTR5A (5-hydroxytryptamine receptor 5A): listed by MetaLinksDB; metabolite binding; score 322
119. HTR6 (5-hydroxytryptamine receptor 6): listed by MetaLinksDB; metabolite binding; score 322
120. HTR7 (5-hydroxytryptamine receptor 7): listed by MetaLinksDB; metabolite binding; score 322
121. IL17RA (Interleukin-17 receptor A): listed by MetaLinksDB; metabolite binding; score 800
122. IL21R (Interleukin-21 receptor): listed by MetaLinksDB; metabolite binding; score 800
123. IL22RA1 (Interleukin-22 receptor subunit alpha-1): listed by MetaLinksDB; metabolite binding; score 800
124. IL3RA (Interleukin-3 receptor subunit alpha): listed by MetaLinksDB; metabolite binding; score 800
125. IL6R (Interleukin-6 receptor subunit alpha): listed by MetaLinksDB; metabolite binding; score 800
126. INSR (Insulin receptor): listed by MetaLinksDB; metabolite binding; score 828
127. ITGA2B (Integrin alpha-IIb): listed by MetaLinksDB; metabolite binding; score 800
128. ITGA4 (Integrin alpha-4): listed by MetaLinksDB; metabolite binding; score 800
129. ITGA5 (Integrin alpha-5): listed by MetaLinksDB; metabolite binding; score 800
130. ITGAV (Integrin alpha-V): listed by MetaLinksDB; metabolite binding; score 800
131. ITGAX (Integrin alpha-X): listed by MetaLinksDB; metabolite binding; score 800
132. ITGB1 (Integrin beta-1): listed by MetaLinksDB; metabolite binding; score 800
133. ITGB2 (Integrin beta-2): listed by MetaLinksDB; metabolite binding; score 800
134. ITGB7 (Integrin beta-7): listed by MetaLinksDB; metabolite binding; score 800
135. KDR (Vascular endothelial growth factor receptor 2): listed by MetaLinksDB; metabolite binding; score 439
136. KISS1R (KiSS-1 receptor): listed by MetaLinksDB; metabolite binding; score 322
137. KIT (Mast/stem cell growth factor receptor Kit): listed by MetaLinksDB; metabolite binding; score 795
138. LIFR (Leukemia inhibitory factor receptor): listed by MetaLinksDB; metabolite binding; score 800
139. LPAR1 (Lysophosphatidic acid receptor 1): listed by MetaLinksDB; metabolite binding; score 322
140. LPAR2 (Lysophosphatidic acid receptor 2): listed by MetaLinksDB; metabolite binding; score 322
141. LPAR3 (Lysophosphatidic acid receptor 3): listed by MetaLinksDB; metabolite binding; score 322
142. LTB4R (Leukotriene B4 receptor 1): listed by MetaLinksDB; metabolite binding; score 322
143. LTB4R2 (Leukotriene B4 receptor 2): listed by MetaLinksDB; metabolite binding; score 322
144. MC1R (Melanocyte-stimulating hormone receptor): listed by MetaLinksDB; metabolite binding; score 322
145. MC2R (Adrenocorticotropic hormone receptor): listed by MetaLinksDB; metabolite binding; score 322
146. MC3R (Melanocortin receptor 3): listed by MetaLinksDB; metabolite binding; score 322
147. MC4R (Melanocortin receptor 4): listed by MetaLinksDB; metabolite binding; score 322
148. MC5R (Melanocortin receptor 5): listed by MetaLinksDB; metabolite binding; score 322
149. MCHR1 (Melanin-concentrating hormone receptor 1): listed by MetaLinksDB; metabolite binding; score 322
150. MCHR2 (Melanin-concentrating hormone receptor 2): listed by MetaLinksDB; metabolite binding; score 322
151. MLNR (Motilin receptor): listed by MetaLinksDB; metabolite binding; score 322
152. NMBR (Neuromedin-B receptor): listed by MetaLinksDB; metabolite binding; score 322
153. NMUR1 (Neuromedin-U receptor 1): listed by MetaLinksDB; metabolite binding; score 322
154. NMUR2 (Neuromedin-U receptor 2): listed by MetaLinksDB; metabolite binding; score 322
155. NPBWR2 (Neuropeptides B/W receptor type 2): listed by MetaLinksDB; metabolite binding; score 322
156. NPFFR1 (Neuropeptide FF receptor 1): listed by MetaLinksDB; metabolite binding; score 322
157. NPFFR2 (Neuropeptide FF receptor 2): listed by MetaLinksDB; metabolite binding; score 322
158. NPR3 (Atrial natriuretic peptide receptor 3): listed by MetaLinksDB; metabolite binding; score 800
159. NPSR1 (Neuropeptide S receptor): listed by MetaLinksDB; metabolite binding; score 322
160. NPY1R (Neuropeptide Y receptor type 1): listed by MetaLinksDB; metabolite binding; score 322
161. NPY2R (Neuropeptide Y receptor type 2): listed by MetaLinksDB; metabolite binding; score 322
162. NPY4R (Neuropeptide Y receptor type 4): listed by MetaLinksDB; metabolite binding; score 322
163. NPY5R (Neuropeptide Y receptor type 5): listed by MetaLinksDB; metabolite binding; score 322
164. NTRK1 (High affinity nerve growth factor receptor): listed by MetaLinksDB; metabolite binding; score 800
165. NTSR1 (Neurotensin receptor type 1): listed by MetaLinksDB; metabolite binding; score 322
166. NTSR2 (Neurotensin receptor type 2): listed by MetaLinksDB; metabolite binding; score 322
167. OPN1LW (Long-wave-sensitive opsin 1): listed by MetaLinksDB; metabolite binding; score 322
168. OPN1SW (Short-wave-sensitive opsin 1): listed by MetaLinksDB; metabolite binding; score 322
169. OPN3 (Opsin-3): listed by MetaLinksDB; metabolite binding; score 322
170. OPN4 (Melanopsin): listed by MetaLinksDB; metabolite binding; score 322
171. OPN5 (Opsin-5): listed by MetaLinksDB; metabolite binding; score 322
172. OPRD1 (Delta-type opioid receptor): listed by MetaLinksDB; metabolite binding; score 322
173. OPRK1 (Kappa-type opioid receptor): listed by MetaLinksDB; metabolite binding; score 322
174. OPRL1 (Nociceptin receptor): listed by MetaLinksDB; metabolite binding; score 322
175. OPRM1 (Mu-type opioid receptor): listed by MetaLinksDB; metabolite binding; score 322
176. OXTR (Oxytocin receptor): listed by MetaLinksDB; metabolite binding; score 322
177. PDGFRA (Platelet-derived growth factor receptor alpha): listed by MetaLinksDB; metabolite binding; score 439
178. PDGFRB (Platelet-derived growth factor receptor beta): listed by MetaLinksDB; metabolite binding; score 439
179. PRLHR (Prolactin-releasing peptide receptor): listed by MetaLinksDB; metabolite binding; score 322
180. PROKR1 (Prokineticin receptor 1): listed by MetaLinksDB; metabolite binding; score 322
181. PROKR2 (Prokineticin receptor 2): listed by MetaLinksDB; metabolite binding; score 322
182. PTGDR (Prostaglandin D2 receptor): listed by MetaLinksDB; metabolite binding; score 322
183. PTGER1 (Prostaglandin E2 receptor EP1 subtype): listed by MetaLinksDB; metabolite binding; score 322
184. PTGER2 (Prostaglandin E2 receptor EP2 subtype): listed by MetaLinksDB; metabolite binding; score 322
185. PTGER3 (Prostaglandin E2 receptor EP3 subtype): listed by MetaLinksDB; metabolite binding; score 322
186. PTGER4 (Prostaglandin E2 receptor EP4 subtype): listed by MetaLinksDB; metabolite binding; score 322
187. PTGFR (Prostaglandin F2-alpha receptor): listed by MetaLinksDB; metabolite binding; score 322
188. PTGIR (Prostacyclin receptor): listed by MetaLinksDB; metabolite binding; score 322
189. PTK7 (Inactive tyrosine-protein kinase 7): listed by MetaLinksDB; metabolite binding; score 623
190. PTPRG (Receptor-type tyrosine-protein phosphatase gamma): listed by MetaLinksDB; metabolite binding; score 466
191. PTPRM (Receptor-type tyrosine-protein phosphatase mu): listed by MetaLinksDB; metabolite binding; score 800
192. PTPRZ1 (Receptor-type tyrosine-protein phosphatase zeta): listed by MetaLinksDB; metabolite binding; score 425
193. QRFPR (Pyroglutamylated RF-amide peptide receptor): listed by MetaLinksDB; metabolite binding; score 322
194. RET (Proto-oncogene tyrosine-protein kinase receptor Ret): listed by MetaLinksDB; metabolite binding; score 439
195. RHO (Rhodopsin): listed by MetaLinksDB; metabolite binding; score 957; metabolite inhibition
196. RXFP3 (Relaxin-3 receptor 1): listed by MetaLinksDB; metabolite binding; score 322
197. RXFP4 (Relaxin-3 receptor 2): listed by MetaLinksDB; metabolite binding; score 322
198. SLC2A1 (Solute carrier family 2, facilitated glucose transporter member 1): listed by MEBOCOST; metabolite transporter
199. SLC2A2 (Solute carrier family 2, facilitated glucose transporter member 2): listed by MEBOCOST; metabolite transporter
200. SLC2A3 (Solute carrier family 2, facilitated glucose transporter member 3): listed by MEBOCOST; metabolite transporter
201. SMO (Protein smoothened): listed by MetaLinksDB; metabolite binding; score 569
202. SSTR1 (Somatostatin receptor type 1): listed by MetaLinksDB; metabolite binding; score 322
203. SSTR2 (Somatostatin receptor type 2): listed by MetaLinksDB; metabolite binding; score 322
204. SSTR4 (Somatostatin receptor type 4): listed by MetaLinksDB; metabolite binding; score 322
205. SSTR5 (Somatostatin receptor type 5): listed by MetaLinksDB; metabolite binding; score 322
206. STYK1 (Tyrosine-protein kinase STYK1): listed by MetaLinksDB; metabolite binding; score 439
207. TAAR1 (Trace amine-associated receptor 1): listed by MetaLinksDB; metabolite binding; score 322
208. TAAR2 (Trace amine-associated receptor 2): listed by MetaLinksDB; metabolite binding; score 322
209. TAAR5 (Trace amine-associated receptor 5): listed by MetaLinksDB; metabolite binding; score 322
210. TAAR6 (Trace amine-associated receptor 6): listed by MetaLinksDB; metabolite binding; score 322
211. TAAR8 (Trace amine-associated receptor 8): listed by MetaLinksDB; metabolite binding; score 322
212. TBXA2R (Thromboxane A2 receptor): listed by MetaLinksDB; metabolite binding; score 322
213. TEK (Angiopoietin-1 receptor): listed by MetaLinksDB; metabolite binding; score 439
214. TGFBR2 (TGF-beta receptor type-2): listed by MetaLinksDB; metabolite binding; score 640
215. TGFBR3 (Transforming growth factor beta receptor type 3): listed by MetaLinksDB; metabolite binding; score 795
216. TIE1 (Tyrosine-protein kinase receptor Tie-1): listed by MetaLinksDB; metabolite binding; score 439
217. TLR3 (Toll-like receptor 3): listed by MetaLinksDB; metabolite binding; score 800
218. TLR8 (Toll-like receptor 8): listed by MetaLinksDB; metabolite binding; score 800
219. TNFRSF6B (Tumor necrosis factor receptor superfamily member 6B): listed by MetaLinksDB; metabolite binding; score 800
220. TRHR (Thyrotropin-releasing hormone receptor): listed by MetaLinksDB; metabolite binding; score 322
221. UTS2R (Urotensin-2 receptor): listed by MetaLinksDB; metabolite binding; score 322

Ligand: D-Mannose